EC 3.4.22.15: cathepsin L (BRENDA) (part 3 of 22)

Natural substrates and products:
- CAT L plays a significant role in numerous important physiological and pathological processes, such as bone resorption, cancer progression and atherosclerosis; Homo sapiens [Irie 2008a]
- catL is essential for epidermal homeostasis and regular hair follicle morphogenesis and cycling; Homo sapiens [Irie 2008c]
- cathepsin L elevates alpha-secretase activity, thereby suppressing amyloid precursor protein Abeta42 level. Cathepsin L reduces the formation of Abeta42 peptides by cleaving amyloid precursor protein within the Abeta peptide sequence. In addition, both cathepsins B and L degrade Abeta42 into less toxic Abeta peptides; Mus musculus [Klein 2009]
- cathepsin L expression levels regulate cell responsiveness to IGF-type I, function for cathepsin L in the control of the tumorigenic/metastatic phenotype; Mus musculus [Navab 2008]
- cathepsin L has a pro-survival function within the cell which may be due, at least in part, to its ability to deplete the cells from the proapoptotic molecule caspase-3. The existence of a proteolytic hierarchy between pro-survival and pro-death proteases suggests that changes in cellular proteolytic profiles are likely to have significant consequences not only on its survival but also on the type of death it may undergo in response to a specific stress; Homo sapiens [Zheng 2008]
- cathepsin L has a prominent role in the production of adrenocorticotropic hormone, beta-endorphin, and alpha-melanocyte stimulating hormone; Mus musculus [Funkelstein 2008]
- contributions of cathepsin L and cathepsin B to autophagic protein degradation of cytoplasmic proteins in HeLa and Huh-7 cells are nearly equal. Cathepsin L does not play a general role in the degradation of proteins in the lumen of autophagosomes, but rather is involved specifically in the degradation of autophagosomal membrane markers; Homo sapiens [Takahashi 2009]
- differentiation of human macrophages within the lung is accompanied by synthesis and expression of cathepsin L; Homo sapiens [Reilly 1989]
- enzyme activity plays a pivotal role in prolactin-induced spermatogonial apoptosis; Cynops pyrrhogaster [Fujimoto 2002]
- enzyme has a role in the progress of the cell cycle during the cleavage divisions of embryonic development. Inhibition of the protease abolishes the chromatin decondensation after mitosis; Tetrapygus niger [Morin 2008]
- enzyme may involve in invasion of cercaria into fish and development to metacercaria, excystment of metacercaria, and protein digestion of adult; Clonorchis sinensis [Li 2009b]
- granular amoebocytes immunopositive for cathepsin L are chemoattracted to the site of injury and phagocyte bacteria; Theromyzon tessulatum [Lefebvre 2008]
- involved in extracellular food digestion; Paramecium tetraurelia [V÷lkel 1996]
- isoform CatL1G can cleave substrates with proline residues at P2; Fasciola hepatica [Norbury 2011]
- isoform CatL1G can cleave substrates with proline residues at P2, isoform CatL1G is unable to digest albumin or hemoglobin, efficiently at either pH 5.5 or 7.0; Fasciola gigantica [Norbury 2011]
- p4165aa, a 65 amino acid segment of the p41 splice variant of major histocompatibility complex class II-associated invariant chain, stabilizes cathepsin L in the extracellular environment and induces a local decrease in the concentration of matrix-degrading enzymes during inflammation. Through its interaction with cathepsin L, complex class II-associated invariant chain Ii may control the migratory response of antigen-presenting cells and/or the recruitment of effectors of the inflammatory response; Mus musculus [Fiebiger 2002]
- pituitary gland may utilize the cathepsin L and prohormone convertase pathways for producing propiomelanocortin-derived peptide hormones; Homo sapiens [Hook 2009]
- plays a crucial role in the pathogenesis of adjuvant arthritis; Rattus norvegicus [Reddy 1992]
- the enzyme is involved in tissue destruction in arthritis; Homo sapiens [Maciewicz 1988b]
- the enzyme is suggested to play a crucial role in the degradation of the basement membranes; Sarcophaga peregrina [Fujii-Taira 2000]
- the enzyme plays a crucial role in the degradation of the invariant chain during maturation of major histocompatibility complex class II molecules and antigen processing; Homo sapiens [Guncar 1999]
- the enzyme plays a most important role in intralysosomal proteolysis in hepatocytes; Rattus norvegicus [Katunuma 1985]
- upon interferon-gamma activation of peritoneal macrophages, enzymatic activityof cathepsin L is specifically inhibited, such that cathepsin S mediates Ii degradation and regulates MHC class II maturation; Mus musculus [Beers 2003]
- actomyosin + H2O -> ? (endogenous cathepsin L of red bulleye surimi participates in gel disintegration during kamaboko processing by degrading the myosin heavy chain of actomyosin and consequently hindering the gelation of red bulleye surimi); Priacanthus macracanthus [Hu 2010]
- Albumin + H2O -> ? (isoform CatL5 shows weak activity against albumin); Fasciola hepatica [Norbury 2011]
- azocasein + H2O -> ?; Dosidicus gigas [Cardenas-Lopez 2009]
- BAM-22P + H2O -> (Met)enkephalin + ?; Mus musculus [Hook 2012]
- casein + H2O -> ?; Dosidicus gigas, Decapterus maruadsi [Cardenas-Lopez 2009, Zhong 2012]
- Cholecystokinin + H2O -> ?; Mus musculus [Hook 2012]
- chromogranin A + H2O -> catestatin; Mus musculus [Hook 2012]
- chromogranin A + H2O -> catestatin fragments + ?; Homo sapiens [Biswas 2009]
- collagen type IV + H2O -> ?; Sus scrofa [Song 2010]
- collagen XVIII + H2O -> endostatin + ?; Homo sapiens [Coppini 2010]
- CUX1 transcription factor + H2O -> ?; Homo sapiens [Ceru 2010]
- Disrupted in renal carcinoma 2 + H2O -> ? (the substrate is proteolytically processed into a N-glycosylated N-terminal and a non-glycosylated C-terminal fragment, respectively. The cleavage site is between amino acid residues 214 and 261); Mus musculus [Savalas 2011]
- E-cadherin + H2O -> ?; Homo sapiens [Leto 2010]
- Elastin + H2O -> ?; Sus scrofa [Song 2010]
- endorepellin + H2O -> anti-apoptotic C-terminal fragment of endorepellin + ? (recombinant endorepellin is an in vitro substrate. Inhibition of cathepsin L activity in endothelial cells exposed to pro-apoptotic stimuli prevents release of anti-apoptotic C-terminal fragment of endorepellin without modulating the development of apoptosis. Inhibition of caspase-3 activation in endothelial cells concomitantly prevents cathepsin L release, production of anti-apoptotic C-terminal fragment of endorepellin, and the development of paracrine anti-apoptotic activity); Homo sapiens [Cailhier 2008]
- Fibrinogen + H2O -> ?; Trypanosoma brucei [Costa 2012]
- Fibronectin + H2O -> ?; Sus scrofa [Song 2010]
- Fibronectin + H2O -> ? (cleavage occurs only at pH 5.5); Fasciola hepatica, Fasciola gigantica [Norbury 2011]
- GABARAP-II protein + H2O -> ?; Homo sapiens [Ueno 2009]
- Gelatin + H2O -> ?; Homo sapiens, Fasciola hepatica, Trypanosoma theileri, Patiria pectinifera, Triatoma brasiliensis, Fasciola gigantica [Klose 2010, Villa-Mancera 2011, Rodrigues 2010, Lee 2012, Waniek 2012, Sansri 2015]
- Gelatin + H2O -> ? (on gelatin-zymography, the purified pro-mature enzyme of cathepsin L is capable of hydrolyzing 0.1% gelatin at pH 7.5); Misgurnus mizolepis [Ahn 2010]
- histone H1 + H2O -> ?; Homo sapiens [Puchi 2010]
- histone H3 + H2O -> ?; Homo sapiens [Adams-Cioaba 2011]
- histone H3 + H2O -> ? (during embryonic stem cell differentiation, histone H3 is proteolytically cleaved at its N-terminus. H3 cleavage may be regulated by covalent modifications present on the histone tail itself); Mus musculus [Duncan 2008]
- Immunoglobulin + H2O -> ?; Fasciola hepatica, Fasciola gigantica [Norbury 2011]
- immunoglobulin G + H2O -> ?; Fasciola gigantica [Sansri 2013]
- interleukin-8 precursor + H2O -> ? (enzyme plays an important role in IL-8 processing in inflammatory sites); Homo sapiens [Ohashi 2003]
- kininogen + H2O -> kinin + ? (high and low molecular weight kininogen); Homo sapiens [Desmazes 2001]
- Laminin + H2O -> ?; Sus scrofa, Fasciola gigantica [Song 2010, Sansri 2013]
- Laminin + H2O -> ? (cleavage occurs only at pH 5.5); Fasciola hepatica, Fasciola gigantica [Norbury 2011]
- LC3-II protein + H2O -> ?; Homo sapiens [Ueno 2009]
- myosin heavy chain + H2O -> ?; Decapterus maruadsi [Zhong 2012]
- Nipah virus fusion protein + H2O -> ? (proteolytically processed within endosomes by cathepsin L); Homo sapiens [Diederich 2009]
- perforin + H2O -> ? (CatL preferentially cleaves a site on full-length recombinant perforin close to its C terminus); Mus musculus, Homo sapiens [Konjar 2010]
- pro-dipeptidyl peptidase I -> ? (cathepsin L could be an important activator of dipeptidyl peptidase I in vivo); Homo sapiens [Dahl 2001]
- pro-dynorphin + H2O -> ?; Mus musculus [Hook 2012]
- pro-enkephalin + H2O -> enkephalin + ?; Mus musculus [Hook 2012]
- Pro-opiomelanocortin + H2O -> ?; Mus musculus [Hook 2012]
- pro-urokinase plasminogen activator + H2O -> ?; Sus scrofa [Song 2010]
- proheparanase + H2O -> active form of heparanase + ? (removal of the linker peptide and conversion of proheparanase into its active 8 + 50-kDa form is brought about predominantly by cathepsin L. Excision of a 10-amino acid peptide located at the C terminus of the linker segment between two functional cathepsin L cleavage sites at Y156Q and Y146Q is critical for activation of proheparanase. The entire linker segment of proheparanase is susceptible to multiple endocleavages by cathepsin L, generating small peptides. Processing and activation of proheparanase can be brought about solely by cathepsin L); Bos taurus [Abboud-Jarrous 2008]
- proheparanase + H2O -> active form of heparanase + ? (removal of the linker peptide and conversion of proheparanase into its active 850-kDa form is brought about predominantly by cathepsin L. Excision of a 10-amino acid peptide located at the C terminus of the linker segment between two functional cathepsin L cleavage sites at Y156Q and Y146Q is critical for activation of proheparanase. The entire linker segment of proheparanase is susceptible to multiple endocleavages by cathepsin L, generating small peptides. Processing and activation of proheparanase can be brought about solely by cathepsin L); Homo sapiens [Abboud-Jarrous 2008]
- secretory leukocyte protease inhibitor + H2O -> ? (incubation of recombinant secretory leukocyte protease inhibitor with cathepsin L leads to complete loss of activity while encapsulation of recombinant secretory leukocyte protease inhibitor in 1,2-dioleoyl-sn-glycero-3-[phospho-L-serine]-cholesterol liposomes retains 92.6% of its activity after challenge with cathepsin L); Homo sapiens [Gibbons 2009]
- topoisomerase-IIalpha + H2O -> ?; Homo sapiens [Zheng 2009]
- trypsinogen + H2O -> trypsin + ? (cathepsin L inactivates human trypsinogen, CTSL-induced cleavage of trypsinogen occurs 3 amino acids toward the C-terminus from the cathepsin B activation site and results in a truncated, inactive form of trypsin and an elongated propeptide (trypsinogen activation peptide)); Homo sapiens [Wartmann 2010]
- type 1 collagen + H2O -> ? (efficient cleavage of type 1 collagen by isoform CatL5 is limited to the beta-and gamma-chains); Fasciola hepatica [Norbury 2011]
- type 1 collagen + H2O -> ? (isoform Catl1G completely digests collagen type 1); Fasciola gigantica [Norbury 2011]
- Type I collagen + H2O -> ?; Fasciola gigantica [Sansri 2013]
- Z-Phe-Arg-7-amido-4-methylcoumarin + H2O -> Z-Phe-Arg + 7-amino-4-methylcoumarin; Homo sapiens [Beavers 2008]
- Zaire Ebola virus glycoprotein + H2O -> ? (product: three cleavage fragments with masses of 23000, 19000, and 4000 Da. Cleavage removes a glycosylated glycan cap and mucin-like domain (MUC domain) and exposes the conserved core residues implicated in receptor binding); Homo sapiens [Hood 2010]

Substrates and products:
- 3% with benzyloxycarbonyl-Arg-Arg-7-amido-4-methylcoumarin and 1% with both L-Arg-7-amido-4-methylcoumarin and Boc-Phe-Ser-Arg-7-amido-4-methylcoumarin. No activity with Boc-Gln-Arg-Arg-7-amido-4-methylcoumarin and succinyl-Leu-Leu-Tyr-7-amido-4-methylcoumarin; Decapterus maruadsi [Zhong 2012]
- analysis of substrate specificity of FhCL3, strong preference of the cathepsin for Pro and Gly residues at P2 and P3 sites, respectively, of substrates. Residues residues, Q19, G23, G25, W26, G67, W69, Y143, T161, H162 and W184, of FhCL3 largely contribute to the substrate binding. W69, Y143 and T161 have the largest per-residue free energy contributions to the complex formation, interaction analysis, overview; Fasciola hepatica [Hernandez Alvarez 2015]
- basement membrane of larval brains contains two substrate proteins; Sarcophaga peregrina [Fujii-Taira 2000]
- human cathepsin L shows no proline specificity, but collagenolytic activity. Cathepsin L also is a strong gelatinase. Comparison with cathepsin K, overview; Homo sapiens [Korenc 2015]
- leucine is preferred over phenylalanine in position P2; Toxoplasma gondii [Huang 2009]
- no activity towards benzyloxycarbonyl-Gly-Gly-L-Arg-7-amido-4-methylcoumarin; Misgurnus mizolepis [Ahn 2010]
- no activity with benzyloxycarbonyl-L-Arg-L-Arg-7-amido-4-methylcoumarin. The recombinant CsCPL-m can degrade bovine serum albumin and gelatin, but can not degrade human hemoglobin and human immunoglobulin G; Clonorchis sinensis [Ma 2019]
- no activity with benzyloxycarbonyl-Phe-Ala-4-methylcoumarin 7-amide and with benzyloxycarbonyl-Phe-Met-4-methylcoumarin 7-amide; Homo sapiens [Mason 1985]
- owing to its low specificity, cathepsin L is able to cleave a diversity of proteins, it cleaves a variety of recombinant proteins including monoclonal antibodies, antibody fragments, bispecific antibodies, and fusion proteins. Cathepsin L is a low specificity protease. CHO cathepsin L seems to have preferential cleavage sites on mAbs of different subclass as similar fragment profiles exist for three tested mAbs. IgG1 does not interact with cathepsin L; Cricetulus griseus [Luo 2019]
- proteolytic activity only under reducing conditions, e.g. in presence of dithiothreitol. No substrate: type IV collagen; Clostridioides difficile, Clostridioides difficile 79-685 [Janoir 2007]
- the cathepsin B and H specific synthetic substrates benzyloxycarbonyl-L-Ala-L-Ala-7-amido-4-trifluoromethylcoumarin and L-Arg-7-amido-4-methylcoumarin do not show any hydrolysis with the partially purified enzyme; Dosidicus gigas [Cardenas-Lopez 2009]
- the enzyme binds to concanavalin A, but not to Lens culinaris agglutinin, Ricinus communis agglutinin 120 (RCA120), and wheat germ agglutinin; Homo sapiens [BRENDA reference 755110]
- the enzyme does not hydrolyze ortho-aminobenzoic acid-VLFEKKVYLQ-N-[2,4-dinitrophenyl]ethylenediamine, ortho-aminobenzoic acid-KPVSTEQLAQ-N-[2,4-dinitrophenyl]ethylenediamine , Ortho-aminobenzoic acid-KPPVVLLPDQ-N-[2,4-dinitrophenyl]ethylenediamine, ortho-aminobenzoic acid-LFEKQ-N-[2,4-dinitrophenyl]ethylenediamine, ortho-aminobenzoic acid-VLFEKQ-N-[2,4-dinitrophenyl]ethylenediamine, and ortho-aminobenzoic acid-VLFEKKQ-N-[2,4-dinitrophenyl]ethylenediamine; Homo sapiens [Coppini 2010]
- the enzyme has a preference for hydrophobic amino acids in P2 and P3 residues; Oncorhynchus keta [Yamashita 1990]
- the enzyme removes the Ca-sensitivity of ATPase activity of myofibrils; Oryctolagus cuniculus [Okitani 1980]
- the recombinant enzyme is inefficient in hydrolyzing azocasein, fibrinogen, and bovine serum albumin; Patiria pectinifera [Lee 2012]
- (benzyloxycarbonyl-Phe-Arg)2-R110 + H2O -> ? (rhodamine-labeled substrate); Homo sapiens [Thomas 2008]
- 2-aminobenzoic acid-Lys-Leu-Ala-Ser-Ser-Lys-Gln-N-(2,4-dinitrophenyl)ethylenediamine + H2O -> 2-aminobenzoyl-Lys-Leu-Ala + Ser-Ser-Lys-Gln-N-(2,4-dinitrophenyl)ethylenediamine; Homo sapiens [Puzer 2004]
- 2-aminobenzoyl-Ala-Leu-Arg-Ser-Ser-Lys-Gln-N-(2,4-dinitrophenyl)ethylenediamine + H2O -> 2-aminobenzoyl-Ala-Leu-Arg + Ser-Ser-Lys-Gln-N-(2,4-dinitrophenyl)ethylenediamine; Homo sapiens [Puzer 2004]
- 2-aminobenzoyl-Arg-Leu-Arg-Ser-Ser-Lys-Gln-N-(2,4-dinitrophenyl)ethylenediamine + H2O -> 2-aminobenzoyl-Arg-Leu-Arg + Ser-Ser-Lys-Gln-N-(2,4-dinitrophenyl)ethylenediamine; Homo sapiens [Puzer 2004]
- 2-aminobenzoyl-Asn-Leu-Arg-Ser-Ser-Lys-Gln-N-(2,4-dinitrophenyl)ethylenediamine + H2O -> 2-aminobenzoyl-Asn-Leu-Arg + Ser-Ser-Lys-Gln-N-(2,4-dinitrophenyl)ethylenediamine; Homo sapiens [Puzer 2004]
- 2-aminobenzoyl-Gln-Leu-Arg-Ser-Ser-Lys-Gln-N-(2,4-dinitrophenyl)ethylenediamine + H2O -> 2-aminobenzoyl-Gln-Leu-Arg + Ser-Ser-Lys-Gln-N-(2,4-dinitrophenyl)ethylenediamine; Homo sapiens [Puzer 2004]
- 2-aminobenzoyl-Glu-Glu-epsilon-amino-caproic acid-Glu-Leu-Lys-Leu-Gln-N-(2,4-dinitrophenyl)ethylenediamine + H2O -> 2-aminobenzoyl-Glu-Glu-epsilon-amino-caproic acid-Glu-Leu-Lys + Leu-Gln-N-(2,4-dinitrophenyl)ethylenediamine; Homo sapiens [Puzer 2004]
- 2-aminobenzoyl-Glu-Leu-Arg-Ser-Ser-Lys-Gln-N-(2,4-dinitrophenyl)ethylenediamine + H2O -> 2-aminobenzoyl-Glu-Leu-Arg + Ser-Ser-Lys-Gln-N-(2,4-dinitrophenyl)ethylenediamine; Homo sapiens [Puzer 2004]
- 2-aminobenzoyl-Glu-Leu-Lys-Leu-Gln-N-(2,4-dinitrophenyl)ethylenediamine + H2O -> 2-aminobenzoyl-Glu-Leu-Lys + Leu-Gln-N-(2,4-dinitrophenyl)ethylenediamine; Homo sapiens [Puzer 2004]
- 2-aminobenzoyl-Gly-Leu-Arg-Ser-Ser-Lys-Gln-N-(2,4-dinitrophenyl)ethylenediamine + H2O -> 2-aminobenzoyl-Gly-Leu-Arg + Ser-Ser-Lys-Gln-N-(2,4-dinitrophenyl)ethylenediamine; Homo sapiens [Puzer 2004]
- 2-aminobenzoyl-His-Leu-Arg-Ser-Ser-Lys-Gln-N-(2,4-dinitrophenyl)ethylenediamine + H2O -> 2-aminobenzoyl-His-Leu-Arg + Ser-Ser-Lys-Gln-N-(2,4-dinitrophenyl)ethylenediamine; Homo sapiens [Puzer 2004]
- 2-aminobenzoyl-Ile-Leu-Arg-Ser-Ser-Lys-Gln-N-(2,4-dinitrophenyl)ethylenediamine + H2O -> 2-aminobenzoyl-Ile-Leu-Arg + Ser-Ser-Lys-Gln-N-(2,4-dinitrophenyl)ethylenediamine; Homo sapiens [Puzer 2004]
- 2-aminobenzoyl-Leu-Leu-Arg-Ser-Ser-Lys-Gln-N-(2,4-dinitrophenyl)ethylenediamine + H2O -> 2-aminobenzoyl-Leu-Leu-Arg + Ser-Ser-Lys-Gln-N-(2,4-dinitrophenyl)ethylenediamine; Homo sapiens [Puzer 2004]
- 2-aminobenzoyl-Lys-Arg-Arg-Ser-Ser-Lys-Gln-N-(2,4-dinitrophenyl)ethylenediamine + H2O -> 2-aminobenzoyl-Lys-Arg-Arg + Ser-Ser-Lys-Gln-N-(2,4-dinitrophenyl)ethylenediamine; Homo sapiens [Puzer 2004]
- 2-aminobenzoyl-Lys-Asn-Arg-Ser-Ser-Lys-Gln-N-(2,4-dinitrophenyl)ethylenediamine + H2O -> 2-aminobenzoyl-Lys-Asn-Arg + Ser-Ser-Lys-Gln-N-(2,4-dinitrophenyl)ethylenediamine; Homo sapiens [Puzer 2004]
- 2-aminobenzoyl-Lys-Asp-Arg-Ser-Ser-Lys-Gln-N-(2,4-dinitrophenyl)ethylenediamine + H2O -> 2-aminobenzoyl-Lys-Asp-Arg + Ser-Ser-Lys-Gln-N-(2,4-dinitrophenyl)ethylenediamine; Homo sapiens [Puzer 2004]
- 2-aminobenzoyl-Lys-Gln-Arg-Ser-Ser-Lys-Gln-N-(2,4-dinitrophenyl)ethylenediamine + H2O -> 2-aminobenzoyl-Lys-Gln-Arg + Ser-Ser-Lys-Gln-N-(2,4-dinitrophenyl)ethylenediamine; Homo sapiens [Puzer 2004]
- 2-aminobenzoyl-Lys-Glu-Arg-Ser-Ser-Lys-Gln-N-(2,4-dinitrophenyl)ethylenediamine + H2O -> 2-aminobenzoyl-Lys-Glu-Arg + Ser-Ser-Lys-Gln-N-(2,4-dinitrophenyl)ethylenediamine; Homo sapiens [Puzer 2004]
- 2-aminobenzoyl-Lys-Gly-Arg-Ser-Ser-Lys-Gln-N-(2,4-dinitrophenyl)ethylenediamine + H2O -> 2-aminobenzoyl-Lys-Gly-Arg + Ser-Ser-Lys-Gln-N-(2,4-dinitrophenyl)ethylenediamine; Homo sapiens [Puzer 2004]
- 2-aminobenzoyl-Lys-His-Arg-Ser-Ser-Lys-Gln-N-(2,4-dinitrophenyl)ethylenediamine + H2O -> 2-aminobenzoyl-Lys-His-Arg + Ser-Ser-Lys-Gln-N-(2,4-dinitrophenyl)ethylenediamine; Homo sapiens [Puzer 2004]
- 2-aminobenzoyl-Lys-Ile-Arg-Ser-Ser-Lys-Gln-N-(2,4-dinitrophenyl)ethylenediamine + H2O -> 2-aminobenzoyl-Lys-Ile-Arg + Ser-Ser-Lys-Gln-N-(2,4-dinitrophenyl)ethylenediamine; Homo sapiens [Puzer 2004]
- 2-aminobenzoyl-Lys-Leu-Ala-Ser-Ser-Lys-Gln-N-(2,4-dinitrophenyl)ethylenediamine + H2O -> ?; Homo sapiens [Puzer 2004]
- 2-aminobenzoyl-Lys-Leu-Arg-Arg-Ser-Lys-Gln-N-(2,4-dinitrophenyl)ethylenediamine + H2O -> 2-aminobenzoyl-Lys-Leu-Arg + Arg-Ser-Lys-Gln-N-(2,4-dinitrophenyl)ethylenediamine; Homo sapiens [Puzer 2004]
- 2-aminobenzoyl-Lys-Leu-Arg-Asn-Ser-Lys-Gln-N-(2,4-dinitrophenyl)ethylenediamine + H2O -> 2-aminobenzoyl-Lys-Leu-Arg + Asn-Ser-Lys-Gln-N-(2,4-dinitrophenyl)ethylenediamine; Homo sapiens [Puzer 2004]
- 2-aminobenzoyl-Lys-Leu-Arg-Gln-Ser-Lys-Gln-N-(2,4-dinitrophenyl)ethylenediamine + H2O -> 2-aminobenzoyl-Lys-Leu-Arg + Gln-Ser-Lys-Gln-N-(2,4-dinitrophenyl)ethylenediamine; Homo sapiens [Puzer 2004]

References:
[Reilly 1989] Reilly, J.J.; Mason, R.W.; Chen, P.; Joseph, L.J.; Sukhatme, V.P.; Yee, R.; Chapman, H.A. Synthesis and processing of cathepsin L, an elastase, by human alveolar macrophages (1989), Biochem. J., 257, 493-498.
[Maciewicz 1988b] Maciewicz, R.E.; Etherington, D.J. Enzyme immunoassay for cathepsin B and L in synovial fluids from patients with arthritis (1988), Biochem. Soc. Trans., 16, 812-813.
[Mason 1985] Mason, R.W.; Green, G.D.J.; Barrett, A.J. Human liver cathepsin L (1985), Biochem. J., 226, 233-241.
[Guncar 1999] Guncar, G.; Pungercic, G.; Klemencic, I.; Turk, V.; Turk, D. Crystal structure of HMC class II-associated p41 li fragment bound to cathepsin I reveals the structural basis for differentiation between cathepsin L and S (1999), EMBO J., 18, 793-803.
[Okitani 1980] Okitani, A.; Matsukura, U.; Kato, H.; Fujimaki, M. Purification and some properties of a myofibrillar protein-degrading protease, cathepsin L, from rabbit skeletal muscle (1980), J. Biochem., 87, 1133-1143.
[Katunuma 1985] Katunuma, N.; Kominami, E. Lysosomal sequestration of cytosolic enzymes and lysosomal thiol cathepsins (1985), Adv. Enzyme Regul., 23, 159-168.
[V÷lkel 1996] V÷lkel, H.; Kurz, U.; Linder, J.; Klumpp, S.; Gnau, V.; Jung, G.; Schultz, J.E. Cathepsin L is an intracellular and extracellular protease in Paramecium tetraurelia. Purification, cloning, sequencing and specific inhibition by its expressed propeptide (1996), Eur. J. Biochem., 238, 198-206.
[Reddy 1992] Reddy, C.K.; Dhar, S.C. Purification and characterization of collagenolytic property of renal cathepsin L from arthritic rat (1992), Int. J. Biochem., 24, 1465-1473.
[Yamashita 1990] Yamashita, M.; Konagaya, S. Purification and characterization of cathepsin I from the white muscle of chum salmon, Oncorhynchus keta (1990), Comp. Biochem. Physiol. B, 96, 247-252.
[Dahl 2001] Dahl, S.W.; Halkier, T.; Lauritzen, C.; Dolenc, I.; Pedersen, J.; Turk, V.; Turk, B. Human recombinant Pro-dipeptidyl peptidase I (cathepsin C) can be activated by cathepsins L and S but not by autocatalytic processing (2001), Biochemistry, 40, 1671-1678.
[Ohashi 2003] Ohashi, K.; Naruto, M.; Nakaki, T.; Sano, E. Identification of interleukin-8 converting enzyme as cathepsin L (2003), Biochim. Biophys. Acta, 1649, 30-39.
[Desmazes 2001] Desmazes, C.; Gauthier, F.; Lalmanach, G. Cathepsin L, but not cathepsin B, is a potential kininogenase (2001), Biol. Chem., 382, 811-815.
[Fujimoto 2002] Fujimoto, K.; Yamamoto, T.; Kitano, T.; Abe, S. Promotion of cathepsin L activity in newt spermatogonial apoptosis induced by prolactin (2002), FEBS Lett., 521, 43-46.
[Fujii-Taira 2000] Fujii-Taira, I.; Tanaka, Y.; Homma, K.J.; Natori, S. Hydrolysis and synthesis of substrate proteins for cathepsin L in the brain basement membranes of Sarcophaga during metamorphosis (2000), J. Biochem., 128, 539-542.
[Fiebiger 2002] Fiebiger, E.; Maehr, R.; Villadangos, J.; Weber, E.; Erickson, A.; Bikoff, E.; Ploegh, H.L.; Lennon-Dumenil, A.M. Invariant chain controls the activity of extracellular cathepsin L (2002), J. Exp. Med., 196, 1263-1269.
[Beers 2003] Beers, C.; Honey, K.; Fink, S.; Forbush, K.; Rudensky, A. Differential regulation of cathepsin S and cathepsin L in interferon gamma-treated macrophages (2003), J. Exp. Med., 197, 169-179.
[Puzer 2004] Puzer, L.; Cotrin, S.S.; Alves, M.F.; Egborge, T.; Araujo, M.S.; Juliano, M.A.; Juliano, L.; Broemme, D.; Carmona, A.K. Comparative substrate specificity analysis of recombinant human cathepsin V and cathepsin L (2004), Arch. Biochem. Biophys., 430, 274-283.
[Funkelstein 2008] Funkelstein, L.; Toneff, T.; Hwang, S.R.; Reinheckel, T.; Peters, C.; Hook, V. Cathepsin L participates in the production of neuropeptide Y in secretory vesicles, demonstrated by protease gene knockout and expression (2008), J. Neurochem., 106, 384-391.
[Zheng 2008] Zheng, X.; Chu, F.; Mirkin, B.L.; Sudha, T.; Mousa, S.A.; Rebbaa, A. Role of the proteolytic hierarchy between cathepsin L, cathepsin D and caspase-3 in regulation of cellular susceptibility to apoptosis and autophagy (2008), Biochim. Biophys. Acta, 1783, 2294-2300.
[Takahashi 2009] Takahashi, K.; Ueno, T.; Tanida, I.; Minematsu-Ikeguchi, N.; Murata, M.; Kominami, E. Characterization of CAA0225, a novel inhibitor specific for cathepsin L, as a probe for autophagic proteolysis (2009), Biol. Pharm. Bull., 32, 475-479.
[Irie 2008a] Irie, O.; Ehara, T.; Iwasaki, A.; Yokokawa, F.; Sakaki, J.; Hirao, H.; Kanazawa, T.; Teno, N.; Horiuchi, M.; Umemura, I.; Gunji, H.; Masuya, K.; Hitomi, Y.; Iwasaki, G.; Nonomura, K.; Tanabe, K.; Fukaya, H.; Kosaka, T.; Snell, C.R.; Hallett, A. Discovery of selective and nonpeptidic cathepsin S inhibitors (2008), Bioorg. Med. Chem. Lett., 18, 3959-3962.
[Irie 2008c] Irie, O.; Kosaka, T.; Kishida, M.; Sakaki, J.; Masuya, K.; Konishi, K.; Yokokawa, F.; Ehara, T.; Iwasaki, A.; Iwaki, Y.; Hitomi, Y.; Toyao, A.; Gunji, H.; Teno, N.; Iwasaki, G.; Hirao, H.; Kanazawa, T.; Tanabe, K.; Hiestand, P.C.; Malcangio, M.; Fox, A.J.; Bevan, S.J.; Yaqoob, M.; Culshaw, A.J.; Hart, T.W.; Hallet, A. Overcoming hERG issues for brain-penetrating cathepsin S inhibitors: 2-cyanopyrimidines. Part 2 (2008), Bioorg. Med. Chem. Lett., 18, 5280-5284.
[Duncan 2008] Duncan, E.M.; Muratore-Schroeder, T.L.; Cook, R.G.; Garcia, B.A.; Shabanowitz, J.; Hunt, D.F.; Allis, C.D. Cathepsin L proteolytically processes histone H3 during mouse embryonic stem cell differentiation (2008), Cell, 135, 284-294.
[Lefebvre 2008] Lefebvre, C.; Vandenbulcke, F.; Bocquet, B.; Tasiemski, A.; Desmons, A.; Verstraete, M.; Salzet, M.; Cocquerelle, C. Cathepsin L and cystatin B gene expression discriminates immune coelomic cells in the leech Theromyzon tessulatum (2008), Dev. Comp. Immunol., 32, 795-807.
[Hook 2009] Hook, V.; Funkelstein, L.; Toneff, T.; Mosier, C.; Hwang, S.R. Human pituitary contains dual cathepsin L and prohormone convertase processing pathway components involved in converting POMC into the peptide hormones ACTH, alpha-MSH, and beta-endorphin (2009), Endocrine, 35, 429-437.
[Thomas 2008] Thomas, V.; Samanta, S.; Fikrig, E. Anaplasma phagocytophilum increases cathepsin L activity, thereby globally influencing neutrophil function (2008), Infect. Immun., 76, 4905-4912.
[Abboud-Jarrous 2008] Abboud-Jarrous, G.; Atzmon, R.; Peretz, T.; Palermo, C.; Gadea, B.B.; Joyce, J.A.; Vlodavsky, I. Cathepsin L is responsible for processing and activation of proheparanase through multiple cleavages of a linker segment (2008), J. Biol. Chem., 283, 18167-18176.
[Cailhier 2008] Cailhier, J.F.; Sirois, I.; Laplante, P.; Lepage, S.; Raymond, M.A.; Brassard, N.; Prat, A.; Iozzo, R.V.; Pshezhetsky, A.V.; Hebert, M.J. Caspase-3 activation triggers extracellular cathepsin L release and endorepellin proteolysis (2008), J. Biol. Chem., 283, 27220-27229.
[Morin 2008] Morin, V.; Sanchez, A.; Quinones, K.; Huidobro, J.G.; Iribarren, C.; Bustos, P.; Puchi, M.; Geneviere, A.M.; Imschenetzky, M. Cathepsin L inhibitor I blocks mitotic chromosomes decondensation during cleavage cell cycles of sea urchin embryos (2008), J. Cell. Physiol., 216, 790-795.
[Beavers 2008] Beavers, M.P.; Myers, M.C.; Shah, P.P.; Purvis, J.E.; Diamond, S.L.; Cooperman, B.S.; Huryn, D.M.; Smith, A.B. Molecular docking of cathepsin L inhibitors in the binding site of papain (2008), J. Chem. Inf. Model., 48, 1464-1472.
[Klein 2009] Klein, D.M.; Felsenstein, K.M.; Brenneman, D.E. Cathepsins B and L differentially regulate amyloid precursor protein processing (2009), J. Pharmacol. Exp. Ther., 328, 813-821.
[Huang 2009] Huang, R.; Que, X.; Hirata, K.; Brinen, L.S.; Lee, J.H.; Hansell, E.; Engel, J.; Sajid, M.; Reed, S. The cathepsin L of Toxoplasma gondii (TgCPL) and its endogenous macromolecular inhibitor, toxostatin (2009), Mol. Biochem. Parasitol., 164, 86-94.
[Navab 2008] Navab, R.; Pedraza, C.; Fallavollita, L.; Wang, N.; Chevet, E.; Auguste, P.; Jenna, S.; You, Z.; Bikfalvi, A.; Hu, J.; OConnor, R.; Erickson, A.; Mort, J.S.; Brodt, P. Loss of responsiveness to IGF-I in cells with reduced cathepsin L expression levels (2008), Oncogene, 27, 4973-4985.
[Li 2009b] Li, Y.; Hu, X.; Liu, X.; Xu, J.; Hu, F.; Ma, C.; Yu, X. Molecular cloning and analysis of stage and tissue-specific expression of Cathepsin L-like protease from Clonorchis sinensis (2009), Parasitol. Res., 105, 447-452.
[Coppini 2010] Coppini, L.P.; Barros, N.M.; Oliveira, M.; Hirata, I.Y.; Alves, M.F.; Paschoalin, T.; Assis, D.M.; Juliano, M.A.; Puzer, L.; Broemme, D.; Carmona, A.K. Plasminogen hydrolysis by cathepsin S and identification of derived peptides as selective substrate for cathepsin V and cathepsin L inhibitor (2010), Biol. Chem., 391, 561-570.
[Song 2010] Song, G.; Bailey, D.W.; Dunlap, K.A.; Burghardt, R.C.; Spencer, T.E.; Bazer, F.W.; Johnson, G.A. Cathepsin B, cathepsin L, and cystatin C in the porcine uterus and placenta: potential roles in endometrial/placental remodeling and in fluid-phase transport of proteins secreted by uterine epithelia across placental areolae (2010), Biol. Reprod., 82, 854-864.
[Zheng 2009] Zheng, X.; Chu, F.; Chou, P.; Gallati, C.; Dier, U.; Mirkin, B.; Mousa, S.; Rebbaa, A. Cathepsin L inhibition suppresses drug resistance in vitro and in vivo: A putative mechanism (2009), Am. J. Physiol. Cell Physiol., 296, C65-C74.
[Ahn 2010] Ahn, S.J.; Sung, J.H.; Kim, N.Y.; Lee, A.R.; Jeon, S.J.; Lee, J.S.; Kim, J.K.; Chung, J.K.; Lee, H.H. Molecular cloning, expression, and characterization of cathepsin L from mud loach (Misgurnus mizolepis) (2010), Appl. Biochem. Biotechnol., 162, 1858-1871.
[Ueno 2009] Ueno, T.; Takahashi, K. A cathepsin L-specific inhibitor preferentially inhibits degradation of autophagosomal LC3 and GABARAP in HeLa and Huh-7 cells (2009), Autophagy, 5, 878-879.
[Leto 2010] Leto, G.; Sepporta, M.V.; Crescimanno, M.; Flandina, C.; Tumminello, F.M. Cathepsin L in metastatic bone disease: therapeutic implications (2010), Biol. Chem., 391, 655-664.
[Biswas 2009] Biswas, N.; Rodriguez-Flores, J.L.; Courel, M.; Gayen, J.R.; Vaingankar, S.M.; Mahata, M.; Torpey, J.W.; Taupenot, L.; OConnor, D.T.; Mahata, S.K. Cathepsin L colocalizes with chromogranin a in chromaffin vesicles to generate active peptides (2009), Endocrinology, 150, 3547-3557.
[Klose 2010] Klose, A.; Wilbrand-Hennes, A.; Brinckmann, J.; Hunzelmann, N. Alternate trafficking of cathepsin L in dermal fibroblasts induced by UVA radiation (2010), Exp. Dermatol., 19, e117-e123.
[Cardenas-Lopez 2009] Cardenas-Lopez, J.; Haard, N. Identification of a cysteine proteinase from Jumbo squid (Dosidicus gigas) hepatopancreas as cathepsin L (2009), Food Chem., 112, 442-447.
[Wartmann 2010] Wartmann, T.; Mayerle, J.; Kaehne, T.; Sahin-Toth, M.; Ruthenbuerger, M.; Matthias, R.; Kruse, A.; Reinheckel, T.; Peters, C.; Weiss, F.U.; Sendler, M.; Lippert, H.; Schulz, H.U.; Aghdassi, A.; Dummer, A.; Teller, S.; Halangk, W.; Lerch, M.M. Cathepsin L inactivates human trypsinogen, whereas cathepsin L-deletion reduces the severity of pancreatitis in mice (2010), Gastroenterology, 138, 726-737.
[Konjar 2010] Konjar, S.; Sutton, V.R.; Hoves, S.; Repnik, U.; Yagita, H.; Reinheckel, T.; Peters, C.; Turk, V.; Turk, B.; Trapani, J.A.; Kopitar-Jerala, N. Human and mouse perforin are processed in part through cleavage by the lysosomal cysteine proteinase cathepsin L (2010), Immunology, 131, 257-267.
[Ceru 2010] Ceru, S.; Konjar, S.; Maher, K.; Repnik, U.; Krizaj, I.; Bencina, M.; Renko, M.; Nepveu, A.; Zerovnik, E.; Turk, B.; Kopitar-Jerala, N. Stefin B interacts with histones and cathepsin L in the nucleus (2010), J. Biol. Chem., 285, 10078-10086.
[Puchi 2010] Puchi, M.; Garcia-Huidobro, J.; Cordova, C.; Aguilar, R.; Dufey, E.; Imschenetzky, M.; Bustos, P.; Morin, V. A new nuclear protease with cathepsin L properties is present in Hela and Caco-2 cells (2010), J. Cell. Biochem., 111, 1099-1106.
[Villa-Mancera 2011] Villa-Mancera, A.; Quiroz-Romero, H.; Correa, D.; Alonso, R.A. Proteolytic activity in Fasciola hepatica is reduced by the administration of cathepsin L mimotopes (2011), J. Helminthol., 85, 51-55.
[Gibbons 2009] Gibbons, A.; McElvaney, N.; Taggart, C.; Cryan, S. Delivery of rSLPI in a liposomal carrier for inhalation provides protection against cathepsin L degradation (2009), J. Microencapsul., 26, 513-522.
[Hu 2010] Hu, Y.; Morioka, K.; Itoh, Y. Participation of cysteine protease cathepsin L in the gel disintegration of red bulleye (Priacanthus macracanthus) surimi gel paste (2010), J. Sci. Food Agric., 90, 370-375.
[Hood 2010] Hood, C.L.; Abraham, J.; Boyington, J.C.; Leung, K.; Kwong, P.D.; Nabel, G.J. Biochemical and structural characterization of cathepsin L-processed Ebola virus glycoprotein: implications for viral entry and immunogenicity (2010), J. Virol., 84, 2972-2982.
[Rodrigues 2010] Rodrigues, A.C.; Garcia, H.A.; Ortiz, P.A.; Cortez, A.P.; Martinkovic, F.; Paiva, F.; Batista, J.S.; Minervino, A.H.; Campaner, M.; Pral, E.M.; Alfieri, S.C.; Teixeira, M.M. Cysteine proteases of Trypanosoma (Megatrypanum) theileri: Cathepsin L-like gene sequences as targets for phylogenetic analysis, genotyping diagnosis (2010), Parasitol. Int., 59, 318-325.
[Diederich 2009] Diederich, S.; Dietzel, E.; Maisner, A. Nipah virus fusion protein: influence of cleavage site mutations on the cleavability by cathepsin L, trypsin and furin (2009), Virus Res., 145, 300-306.
[Savalas 2011] Savalas, L.R.; Gasnier, B.; Damme, M.; Luebke, T.; Wrocklage, C.; Debacker, C.; Jezegou, A.; Reinheckel, T.; Hasilik, A.; Saftig, P.; Schroeder, B. Disrupted in renal carcinoma 2 (DIRC2), a novel transporter of the lysosomal membrane, is proteolytically processed by cathepsin L (2011), Biochem. J., 439, 113-128.
[Costa 2012] Costa, T.F.; Reis, F.C.; Lima, A.P. Substrate inhibition and allosteric regulation by heparan sulfate of Trypanosoma brucei cathepsin L (2012), Biochim. Biophys. Acta, 1824, 493-501.
[Hook 2012] Hook, V.; Funkelstein, L.; Wegrzyn, J.; Bark, S.; Kindy, M.; Hook, G. Cysteine cathepsins in the secretory vesicle produce active peptides: Cathepsin L generates peptide neurotransmitters and cathepsin B produces beta-amyloid of Alzheimers disease (2012), Biochim. Biophys. Acta, 1824, 89-104.
[Norbury 2011] Norbury, L.J.; Beckham, S.; Pike, R.N.; Grams, R.; Spithill, T.W.; Fecondo, J.V.; Smooker, P.M. Adult and juvenile Fasciola cathepsin L proteases: different enzymes for different roles (2011), Biochimie, 93, 604-611.
[Adams-Cioaba 2011] Adams-Cioaba, M.A.; Krupa, J.C.; Xu, C.; Mort, J.S.; Min, J. Structural basis for the recognition and cleavage of histone H3 by cathepsin L (2011), Nat. Commun., 2, 197.
[Janoir 2007] Janoir, C.; Pechine, S.; Grosdidier, C.; Collignon, A. Cwp84, a surface-associated protein of Clostridium difficile, is a cysteine protease with degrading activity on extracellular matrix proteins (2007), J. Bacteriol., 189, 7174-7180.
[Sansri 2013] Sansri, V.; Changklungmoa, N.; Chaichanasak, P.; Sobhon, P.; Meemon, K. Molecular cloning, characterization and functional analysis of a novel juvenile-specific cathepsin L of Fasciola gigantica (2013), Acta Trop., 128, 76-84.
[Lee 2012] Lee, A.R.; Bak, H.J.; Kim, N.Y.; Kim, M.S.; Go, H.J.; Han, J.W.; Ahn, S.J.; Park, N.G.; Chung, J.K.; Lee, H.H. Cloning, heterologous expression, and enzymatic characterization of cathepsin L from starfish (Asterina pectinifera) (2012), Biosci. Biotechnol. Biochem., 76, 2342-2346.
[Zhong 2012] Zhong, C.; Cai, Q.; Liu, G.; Sun, L.; Hara, K.; Su, W.; Cao, M. Purification and characterisation of cathepsin L from the skeletal muscle of blue scad (Decapterus maruadsi) and comparison of its role with myofibril-bound serine proteinase in the degradation of myofibrillar proteins (2012), Food Chem., 133, 1560-1568.
[Waniek 2012] Waniek, P.; Pacheco Costa, J.; Jansen, A.; Costa, J.; Araujo, C. Cathepsin L of Triatoma brasiliensis (Reduviidae, Triatominae): Sequence characterization, expression pattern and zymography (2012), J. Insect Physiol., 58, 178-187.
[Sansri 2015] Sansri, V.; Meemon, K.; Changklungmoa, N.; Kueakhai, P.; Chantree, P.; Chaichanasak, P.; Lorsuwannarat, N.; Itagaki, T.; Sobhon, P. Protection against Fasciola gigantica infection in mice by vaccination with recombinant juvenile-specific cathepsin L (2015), Vaccine, 33, 1596-1601.
[Luo 2019] Luo, H.; Tie, L.; Cao, M.; Hunter, A.K.; Pabst, T.M.; Du, J.; Field, R.; Li, Y.; Wang, W.K. Cathepsin L causes proteolytic cleavage of chinese-hamster-ovary cell expressed proteins during processing and storage identification, characterization, and mitigation (2019), Biotechnol. Prog., 35, e2732 .
[Korenc 2015] Korenc, M.; Lenarcic, B.; Novinec, M. Human cathepsin L, a papain-like collagenase without proline specificity (2015), FEBS J., 282, 4328-4340 .
[Ma 2019] Ma, C.; Liang, K.; Tang, L.; He, S.; Liu, X.; He, M.; Li, Y. Identification and characteristics of a cathepsin L-like cysteine protease from Clonorchis sinensis (2019), Parasitol. Res., 118, 829-835 .
[Hernandez Alvarez 2015] Hernandez Alvarez, L.; Naranjo Feliciano, D.; Hernandez Gonzalez, J.E.; de Oliveira Soares, R.O.; Barreto Gomes, D.E.; Pascutti, P.G. Insights into the Interactions of Fasciola hepatica cathepsin L3 with a substrate and potential novel inhibitors through in silico approaches (2015), PLoS Negl. Trop. Dis., 9, e0003759 .
[BRENDA reference 755110] BRENDA reference 755110